A logical model

- PDK1: symbol PDPK1; levels 0-1. HGNC:8816  Reviews: Vanhaesebroeck, the Biochemical Journal, 2000 (doi:10.1042/0264-6021:3460561): PI3K, PDK, and Akt activation.  Bauer, Molecular Immunology, 2002 (doi:10.1016/S0161-5890(02)00011-1): PKC and Akt are partners in TCR/CD28 signaling.  Schulze-Luehrmann, Immunity, 2006 (doi:10.1016/j.immuni.2006.10.010): TCR signaling to NFkB.  Saibil, Current Opinion in Immunology, 2007 (doi:10.1016/j.coi.2007.08.005): Anergy and Cell Cycle.  Buckler, Immunological Reviews, 2008 (doi:10.1111/j.1600-065X.2008.00650.x): Regulation of T cell responses by PTEN.  Takada, Nature Reviews. Immunology,
- p85a: symbol PIK3R1; levels 0-1. HGNC:8979  Reviews: Samstag, Advances in Enzime Regulation, 2005 (doi:10.1016/j.advenzreg.2005.02.005): PI3K activation by TCR and CD28.  Schulze-Luehrmann, Immunity, 2006 (doi:10.1016/j.immuni.2006.10.010): TCR signaling to NFkB.  Riha, Self/nonself, 2010 (doi:10.4161/self.1.3.12968): CD28 co-signaling.  Kannan, The International Journal of Biochemistry and Cell Biology, 2012 (doi:10.1016/j.biocel.2012.08.023): TCR signaling review.  Isakov, Frontiers In Immunology, 2012 (doi:10.3389/fimmu.2012.00273): Signals from CD28 to PKC theta.  Gamper, Frontiers in Immunology, 2012 (10.3389/fimmu.2012.
- PIP3: levels 0-1. Reviews: Vanhaesebroeck, the Biochemical Journal, 2000 (doi:10.1042/0264-6021:3460561): PI3K, PDK, and Akt activation.  Okkenhaug, Biochemical Society Transactions, 2004: PI3K role in T cell activation.  Schulze-Luehrmann, Immunity, 2006 (doi:10.1016/j.immuni.2006.10.010): TCR signaling to NFkB.  Gloire, Biochemical Society Transactions, 2007 (doi: 10.1042/BST035027710.1042/BST0350277): Review on SHIP-1.  Buckler, Immunological Reviews, 2008 (doi:10.1111/j.1600-065X.2008.00650.x): Regulation of T cell responses by PTEN.  Takada, Nature Reviews. Immunology, 2009 (doi:10.1038/nri2657): T cell ho
- Akt1/2: symbol Akt; levels 0-1. HGNC:391 HGNC:392  Reviews: Vanhaesebroeck, the Biochemical Journal, 2000 (doi:10.1042/0264-6021:3460561): PI3K, PDK, and Akt activation.  Bauer, Molecular Immunology, 2002 (doi:10.1016/S0161-5890(02)00011-1): PKC and Akt are partners in TCR/CD28 signaling.  Isakov, Annual Reviews. Immunology, 2002 (doi:10.1146/annurev.immunol.20.120701.074321): PKC theta in TCR/CD28 signaling.  Schulze-Luehrmann, Immunity, 2006 (doi:10.1016/j.immuni.2006.10.010): TCR signaling to NFkB.  Saibil, Current Opinion in Immunology, 2007 (doi:10.1016/j.coi.2007.08.005): Anergy and Cell Cycle.  Takada, Nature Reviews.
- PLC gamma1: symbol PLCg; levels 0-1. HGNC:9065  Reviews: Kim, Experimental and Molecular Medicine, 2000 (doi:10.1038/emm.2000.18): PLCg mechanism of action.  Schaeffer, Current Opinion In Immunology, 2000 (doi:10.1016/S0952-7915(00)00088-1): Lck phosphorylates Itk and Rlk, and they phosphorylate and activates PLCg. Itk requires PIP3. ZAP70 indirectly mediates Itk phosphorylation. Rlk phosphorylates SLP76.  Leo, Current Opinion In Immunology, 2002 (doi:10.1172/JCI200214942): LCP2(SLP76) is recruited to LAT through GADS(GRAP2), where it is phosphorylated.  August, The Journal Of Biochemistry And Celullar Biology, 2002 (doi:10.1016/
- FKHR: symbol Foxo1; levels 0-1. HGNC:3819  Reviews: Vanhaesebroeck, the Biochemical Journal, 2000 (doi:10.1042/0264-6021:3460561): PI3K, PDK, and Akt activation.  Bauer, Molecular Immunology, 2002 (doi:10.1016/S0161-5890(02)00011-1): PKC and Akt are partners in TCR/CD28 signaling.  Takada, Nature Reviews. Immunology, 2009 (doi:10.1038/nri2657): T cell homeostasis.  Hemmings, Cold Spring Harbor Perspectives in Biology, 2012 (doi:10.1101/cshperspect.a011189): PI3K pathway.  Newton, Frontiers in Immunology, 2012 (doi:10.3389/fimmu.2012.00151): PTEN in T cells.  Gamper, Frontiers in Immunology, 2012 (doi:10.3389/fimmu.2012.00312
- P27K: symbol CDKN1B; levels 0-1. HGNC:1785  Reviews: Vanhaesebroeck, the Biochemical Journal, 2000 (doi:10.1042/0264-6021:3460561): PI3K, PDK, and Akt activation.  Bauer, Molecular Immunology, 2002 (doi:10.1016/S0161-5890(02)00011-1): PKC and Akt are partners in TCR/CD28 signaling.  Saibil, Current Opinion in Immunology, 2007 (doi:10.1016/j.coi.2007.08.005): Anergy and Cell Cycle.  Takada, Nature Reviews. Immunology, 2009 (doi:10.1038/nri2657): T cell homeostasis.  Hemmings, Cold Spring Harbor Perspectives in Biology, 2012 (doi:10.1101/cshperspect.a011189): PI3K pathway.  Newton, Frontiers in Immunology, 2012 (doi:10.3389/fim
- P21C: symbol CDKN1A; levels 0-1. HGNC:1784  Reviews: Hemmings, Cold Spring Harbor Perspectives in Biology, 2012 (doi:10.1101/cshperspect.a011189): PI3K pathway.  Papers: Ouyang, Nature, 2012 (doi:10.1038/nature11581): Foxo1-dependent transcriptional programs. - Mouse  mutant T reg cells.
- BCL2L1: symbol Bclxl; levels 0-1. HGNC:992  Reviews: Vanhaesebroeck, the Biochemical Journal, 2000 (doi:10.1042/0264-6021:3460561): PI3K, PDK, and Akt activation.  Bauer, Molecular Immunology, 2002 (doi:10.1016/S0161-5890(02)00011-1): PKC and Akt are partners in TCR/CD28 signaling.  Isakov, Annual Reviews. Immunology, 2002 (doi:10.1146/annurev.immunol.20.120701.074321): Akt inhibits BAD and apoptosis.  Okkenhaug, Biochemical Society Transactions, 2004 (doi:10.1042/): PI3K role in T cell activation.  Takada, Nature Reviews. Immunology, 2009 (doi:10.1038/nri2657): T cell homeostasis.  Riha, Self/nonself, 2010 (doi:10.4161/self.1
- RHEB2: symbol RHEBL1; levels 0-1. HGNC:21166  Gamper, Frontiers in Immunology, 2012 (10.3389/fimmu.2012.00312): PI3K, mTOR-dependent and -independent pathways.  Okkenhaug, Annual Reviews. Immunology, 2013 (doi:10.1146/annurev-immunol-032712-095946): Signaling by PI3K. Indirect.
- RNF56: symbol CBLB; levels 0-1. HGNC:1542  Reviews: Thien, Biochemical Journal, 2005 (doi:10.1042/BJ20050892): CCBL and CBLB regulation.  Schmitz, Science Signaling, 2009 (doi:10.1126/scisignal.276pe38): CBLB in T cells.  Papers: Fang, Nature Immunology, 2001 (doi:10.1038/ni0901-870): CBLB inhibits p85. - In Jurkat T cells and mouse (C57BL/6) primary T cells.  Naramura, Nature Immunology, 2002 (doi:10.1038/ni855): CBLB sets a threshold for TCR mediated signaling. - In murine primary CD4 T cells.  Qiao, Molecular and Cellular Biology, 2008 (doi:10.1128/MCB.01505-07): CBLB regulation of NFkB activation. - In murine T cells.
- CCBLp: levels 0-1. HGNC:1541  Reviews: Kane, Current Opinion in Immunology, 2000 (doi:10.1016/S0952-7915(00)00083-2): TCR signaling review.  Duan, Immunity, 2004 (doi:10.1016/j.immuni.2004.06.012): CBL role in downregulation of signaling receptors.  Thien, Biochemical Journal, 2005 (doi:10.1042/BJ20050892): CBL is activated by Fyn, it is recruited to the Signalosome after TCR engegment. It downregulates Z chain and Zap70 activity.  Kannan, The International Journal of Biochemistry and Cell Biology, 2012 (doi:10.1016/j.biocel.2012.08.023): TCR signaling review.  Bartelt, Wiley interdisciplinary reviews. Systems b
- CCBL: levels 0-1. HGNC:1541  Reviews: Kane, Current Opinion in Immunology, 2000 (doi:10.1016/S0952-7915(00)00083-2): TCR signaling review.  Thien, Biochemical Journal, 2005 (10.1042/BJ20050892): CBL is activated by Fyn, it is recruited to the Signalosome after TCR engegment. It downregulates Z chain and Zap70 activity.  Bartelt, Wiley interdisciplinary reviews. Systems biology and medicine, 2013 (10.1002/wsbm.1194): LAT integrate signals from TCR.  Papers: Naramura, Nature Immunology, 2002 (10.1038/ni855): CCBL induces ligand-induced TCR downmodulation.. - In murine primary CD4 T cells.  Thien, The EMBO Journal
- G25K: symbol CDC42; levels 0-1. HGNC:1736  Reviews: Tybulewicz, Current Opinion in Immunology, 2005 (doi:10.1016/j.coi.2005.04.003): Review on VAV proteins.   Smith-Garvin, Annual Review of Immunology, 2009 (doi:10.1146/annurev.immunol.021908.132706): TCR signaling and activation.  Bartelt, Wiley interdisciplinary reviews. Systems biology and medicine, 2013 (doi:10.1002/wsbm.1194): LAT integrate signals from TCR.  Matalon, Immunological Reviews, 2013 (doi:10.1111/imr.12112): Actin remodeling  Papers: Kim, Nature, 2000 (doi:10.1038/35004513): Regulations of WASp activation. - Purified recombinant proteins.  Cannon, Immunity,
- TEP1: symbol PTEN; levels 0-1. HGNC:9588  Reviews: Harris, The Journal of Biological Chemistry (doi:10.1074/jbc.R700044200):Phosphoinositide Lipid Phosphatases.  Buckler, Immunological Reviews, 2008 (doi:10.1111/j.1600-065X.2008.00650.x): Review on PTEN    Hemmings, Cold Spring Harbor Perspectives in Biology, 2012 (doi:10.1101/cshperspect.a011189): PI3K pathway.  Newton, Frontiers in Immunology, 2012 (doi:10.3389/fimmu.2012.00151): PTEN in T cells.  Papers: Buckler, Journal of Immunology, 2006, (doi:10.4049/jimmunol.177.7.4262): PTEN imposes a requirement of CD28 costimulation for the induction of the PI3K pathway. - In mur
- SHIP1: symbol INPP5D; levels 0-1. HGNC:6079  Reviews: Gloire, Biochemical Society Transactions, 2007 (doi: 10.1042/BST035027710.1042/BST0350277): Review on SHIP-1.  Harris, The Journal of Biological Chemistry (doi:10.1074/jbc.R700044200):Phosphoinositide Lipid Phosphatases.  Parry, Biochimica et Biophysica Acta, 2010 (10.1016/j.bbapap.2009.09.019): Review on SHIP-1.  Balla, Physiological Reviews, 2013 (doi:10.1152/physrev.00028.2012): Phosphoinositides regulation.  Srivastava, Frontiers in Immunology, 2013 (doi:10.3389/fimmu.2013.00288): Phosphoinositides regulation.
- PTPN6: levels 0-1. HGNC:9658  Reviews: Pao, Annual Reviews Immunology, 2007 (doi: 10.1146/annurev.immunol.23.021704.115647): ERK phosphorylate Lck in S59, preventing PTPN6 recruitment and Lck inactivation.  Huse, Journal Of Cell Science, 2009 (doi:10.1242/jcs.042762): Shp1 dephosphorylate Lck.  Hebeisen, Journal of Clinical Investigation, 2013: ERK phosphorylates Lck and prevents its association with PTPN6 (SHP1).  Papers: Stefanova, Nature Immunology, 2003 (doi:10.1038/ni895): ERK phosphorylates LCK and prevents PTPN6 (SHP1)-mediated LCK inhibition. - In mouse T cells, 5C.C7 T cells, and 293T cells.
- PTPN11: levels 0-1. HGNC:9644  Reviews: Saito, Immunological Reviews, 2003 (PMID:12670402): Negatve feedback of T cell activation.  Pao, Annual Reviews Immunology, 2007 (doi:10.1146/annurev.immunol.23.021704.115647): Reviews on Phosphatases.  Papers: Yamasaki, Journal of Biological Chemistry, 2001 (doi:10.1074/jbc.M105384200): GAB2 recruitment and activation. - In T cell lines: 21-1-8, Jurkat and 2B4.  Yamasaki, Mollecular And Cellular Biology, 2003 (doi:10.1128/MCB.23.7.2515): GAB2 interacts with GRAP2 and GRB2 for inhibiting TCR signals. - Jurkat T, Jurkat J.EcoR cells, LAT-deficient Jurkat cell line J.CaM2.5,
- PTPN22: levels 0-1. Reviews: Wu, The Journal Of Biological Chemistry, 2006 (doi:10.1074/jbc.M600498200): PTPN22(LYP) dephosphorylates and inhibits Lck, ZAP70,Vav, CD3e y TCRZ.  Pao, Annual Reviews Immunology, 2007 (doi:10.1146/annurev.immunol.23.021704.115647i): Reviews on Phosphatases.  Vang, Nature Chemical Biology, 2012 (doi:10.1038/nchembio.916.): LYP inhibits TCR signaling.  Chakraborty and Weiss, Nature Immunology, 2014 (doi:10.1038/ni.2940): PTPN22 dephosphorylates LCK pTyr394.
- A20: symbol TNFAIP3; levels 0-1. TNFAIP3, A20
- DUSP14, DUSP16: symbol DUSP; levels 0-1. HGNC:3071 HGNC:17909  Reviews: Patterson, Biochemical Journal, 2009 (doi:10.1042/BJ20082234): Review on DUSPS.  Papers: Kumabe, Microbiology and Immunology, 2010 (doi:10.1111/j.1348-0421.2009.00188.x): DUSP16 negatively regulates JNK. - In murine naive CD4 and CD8 T cells.
- PAG1: levels 0-1. HGNC:30043  Reviews: Torgersen, The Journal of Biological Chemistry, 2001 (10.1074/jbc.C100014200): PAG regulates CSK during TCR signaling.  Davidson, Mollecular And Cellular Biology, 2003 (10.1128/MCB.23.6.2017): PAG interacts with Csk to inhibit Lck activation. TCR ligation induces the disociation of PAG-Csk interaction and promotes T cell activation.  Solheim, The Journal of Biological Chemistry, 2008 (10.1074/jbc.M705215200): PAG is phosphorylated by FYN which recruits CSK to the Immunological synapse.  Salmond, Immunological Reviews, 2009 (10.1111/j.1600-065X.2008.00745.x): LCK and FYN fu
- PPP3CA/B, CALNA: symbol PPP3C; levels 0-1. HGNC:9314 HGNC:9315  Reviews: Macián, Oncogene, 2001 (doi:10.1038/sj.onc.1204386): NFAT and AP-1 activation.   Hogan, Genes and Development, 2003 (doi:10.1101/gad.1102703.GENES): Calcineurin/NFAT pathway.  Macian, Nature Reviews. Immunology, (doi:10.1038/nri1632): Review on NFAT  Smith-Garvin, Annual Review of Immunology, 2009 (doi:10.1146/annurev.immunol.021908.132706): TCR signaling and activation.  Liu, Immunological Reviews, 2009 (doi:10.1111/j.1600-065X.2008.00756.x): Cabin1   Gachet, General physiology and biophysics, 2009 (PMID: 20093726): Calcineuron/NFAT signaling.
- Calcipressin: symbol RCAN1; levels 0-1. HGNC:3040  Reviews: Macian, Nature Reviews. Immunology, (doi:10.1038/nri1632): Review on NFAT  Liu, Immunological Reviews, 2009 (doi:10.1111/j.1600-065X.2008.00756.x): Cabin1
- Calmodulin 1: symbol CALM1; levels 0-1. HGNC:1442  REviews: Macián, Oncogene, 2001 (doi:10.1038/sj.onc.1204386): NFAT and AP-1 activation.  Hogan, Genes and Development, 2003 (doi:10.1101/gad.1102703.GENES): Calcineurin/NFAT pathway.  Macian, Nature Reviews. Immunology, (doi:10.1038/nri1632): Review on NFAT  Racioppi, TRENDS in Immunology, 2008 (doi:10.1016/j.it.2008.08.005): CAMKIV  Smith-Garvin, Annual Review of Immunology, 2009 (doi:10.1146/annurev.immunol.021908.132706): TCR signaling and activation.  Gachet, General physiology and biophysics, 2009 (PMID: 20093726): Calcineuron/NFAT signaling.  Papers: Yu, The Journal of Immunol
- Camk2a/b: symbol Camk2; levels 0-1. HGNC:1460 HGNC:1461  Reviews: Domańska-Janik, Acta neurobiologiae experimentalis, 1996 (PMID: 8768309): Review in Protein Serine/threonine kinases.  Mayr, Nature Reviews. Molecular Cell Biology, 2001 (doi:10.1038/35085068): Review on CREB.   Smith-Garvin, Annual Review of Immunology, 2009 (doi:10.1146/annurev.immunol.021908.132706): TCR signaling and activation.
- CAMKIV: symbol Camk4; levels 0-1. HGNC:1464  Reviews: Mayr, Nature Reviews. Molecular Cell Biology, 2001 (doi:10.1038/35085068): Review on CREB.  Racioppi, TRENDS in Immunology, 2008 (doi:10.1016/j.it.2008.08.005): CAMKIV  Smith-Garvin, Annual Review of Immunology, 2009 (doi:10.1146/annurev.immunol.021908.132706): TCR signaling and activation.  Liu, Immunological Reviews, 2009 (doi:10.1111/j.1600-065X.2008.00756.x): Cabin1   Papers: Yu, The Journal of Immunology, 2001 (doi:10.4049/jimmunol.166.1.284): CREB activation by TCR/CD28 signals. - In EL4 T lymphoma cells.
- CARD11a: levels 0-1. Reviews: Schulze-Luehrmann, Immunity, 2006 (doi:10.1016/j.immuni.2006.10.010): TCR signaling to NFkB.  Smith-Garvin, Annual Review of Immunology, 2009 (doi:10.1146/annurev.immunol.021908.132706): TCR signaling and activation.  Riha, Self/nonself, 2010 (doi:10.4161/self.1.3.12968): CD28 co-signaling.  Blonska, Cell Research, 2011 (doi:10.1038/cr.2010.182): NFkB activation by CARMA.
- CARMA1: symbol CARD11; levels 0-1. HGNC:16393  Reviews: Schulze-Luehrmann, Immunity, 2006 (doi:10.1016/j.immuni.2006.10.010): TCR signaling to NFkB.  Smith-Garvin, Annual Review of Immunology, 2009 (doi:10.1146/annurev.immunol.021908.132706): TCR signaling and activation.  Riha, Self/nonself, 2010 (doi:10.4161/self.1.3.12968): CD28 co-signaling.  Blonska, Cell Research, 2011 (doi:10.1038/cr.2010.182):  NFkB activation by CARMA.
- Akap79: symbol Akap5; levels 0-1. HGNC:375  Reviews: Macian, Nature Reviews. Immunology, (doi:10.1038/nri1632): Review on NFAT
- BCL2L8: symbol BAD; levels 0-1. HGNC:936  Reviews: Vanhaesebroeck, the Biochemical Journal, 2000 (doi:10.1042/0264-6021:3460561): PI3K, PDK, and Akt activation.  Bauer, Molecular Immunology, 2002 (doi:10.1016/S0161-5890(02)00011-1): PKC and Akt are partners in TCR/CD28 signaling.  Isakov, Annual Reviews. Immunology, 2002 (doi:10.1146/annurev.immunol.20.120701.074321): Akt inhibits BAD and apoptosis.  Takada, Nature Reviews. Immunology, 2009 (doi:10.1038/nri2657): T cell homeostasis.  Riha, Self/nonself, 2010 (doi:10.4161/self.1.3.12968): CD28 co-signaling.  Hemmings, Cold Spring Harbor Perspectives in Biology, 2012 (doi:10.1
- CIPER: symbol Bcl10; levels 0-1. HGNC:989  Reviews: Schulze-Luehrmann, Immunity, 2006 (doi:10.1016/j.immuni.2006.10.010): TCR signaling to NFkB.  Smith-Garvin, Annual Review of Immunology, 2009 (doi:10.1146/annurev.immunol.021908.132706): TCR signaling and activation.  Riha, Self/nonself, 2010 (doi:10.4161/self.1.3.12968): CD28 co-signaling.  Blonska, Cell Research, 2011 (doi:10.1038/cr.2010.182):  NFkB activation by CARMA.
- Ca: levels 0-1. Reviews: Macián, Oncogene, 2001 (doi:10.1038/sj.onc.1204386): NFAT and AP-1 activation.  Hogan, Genes and Development, 2003 (doi:10.1101/gad.1102703.GENES): Calcineurin/NFAT pathway.  Racioppi, TRENDS in Immunology, 2008 (doi:10.1016/j.it.2008.08.005): CAMKIV  Smith-Garvin, Annual Review of Immunology, 2009 (doi:10.1146/annurev.immunol.021908.132706): TCR signaling and activation.  Brownlie, Nature Reviews. Immunology, 2013 (doi:10.1038/nri3403): Review on TCR signaling.  Papers: Yu, The Journal of Immunology, 2001 (doi:10.4049/jimmunol.166.1.284): CREB activation by TCR/CD28 signals. - In EL4
- Cabin1: levels 0-1. HGNC:24187  Reviews: Liu, Immunological Reviews, 2009 (doi:10.1111/j.1600-065X.2008.00756.x): Cabin1
- Phosphorylated RAC1: symbol RAC1p1; levels 0-1. Reviews: Tybulewicz, Current Opinion in Immunology, 2005 (doi:10.1016/j.coi.2005.04.003): Review on VAV proteins.   Smith-Garvin, Annual Review of Immunology, 2009 (doi:10.1146/annurev.immunol.021908.132706): TCR signaling and activation.  Gu, Immunological Reviews, 2009 (doi:10.1111/j.1600-065X.2008.00751.x): Review on Abl.  Brownlie, Nature Reviews. Immunology, 2013 (doi:10.1038/nri3403): Review on TCR signaling.  Matalon, Immunological Reviews, 2013 (doi:10.1111/imr.12112): Actin remodeling  Papers: Kaga, Journal of Immunology, 1998: Rac1 in the rearrangement of Cytoskeleton. - In mouse T c
- Phosphorylated RAC2: symbol RAC1p2; levels 0-1. Reviews: Brownlie, Nature Reviews. Immunology, 2013 (doi:10.1038/nri3403): Review on TCR signaling.  Smith-Garvin, Annual Review of Immunology, 2009 (doi:10.1146/annurev.immunol.021908.132706): TCR signaling and activation.  Papers: Tartare-Deckert, Journal of Biological Chemistry, 2001 (doi:10.1074/jbc.M010588200): Vav2 and Vav1 activate c-Fos Serum Response Element. - In Simian virus 40 T antigen-transfected human leukemic Jurkat T cells (Jurkat-TAg) and Jurkat clone JE6.1.  Charvet, The Journal of Biological Chemistry, 2002 (doi:10.1074/jbc.M111627200): VAV1 and VAV2 mediate SRF activation
- p21-RAC1 or TC25: symbol RAC1; levels 0-1. HGNC:9801  Reviews: Smith-Garvin, Annual Review of Immunology, 2009 (doi:10.1146/annurev.immunol.021908.132706): TCR signaling and activation.  Brownlie, Nature Reviews. Immunology, 2013 (doi:10.1038/nri3403): Review on TCR signaling.  Papers: Kaga, Journal of Immunology, 1998 (PMID:9551951): Rac1 in the rearrangement of Cytoskeleton. - In mouse T cell line EL4.  Salojin, Journal of Immunology, 1999 (PMID: 10395678): TCR and CD28 are coupled through Zap70 to the activation of Vav-Rac1-p38 pathway.  - In Lck-negative JCaM1.6 cells, the human Jurkat cell line E6.1, P116 ZAP-70-deficient cell lin
- RAF1: levels 0-1. HGNC:9829  Reviews: Smith-Garvin, Annual Review of Immunology, 2009 (doi:10.1146/annurev.immunol.021908.132706): TCR signaling and activation.  Kannan, The International Journal of Biochemistry and Cell Biology, 2012 (doi:10.1016/j.biocel.2012.08.023): TCR signaling review.  Papers: Reynolds, The Journal of Biological chemistry, 2004 (doi:10.1074/jbc.M400257200): Vav1 functions in TCR signaling. - In mouse thymocites
- p21Ras, HRAS1: symbol HRAS; levels 0-1. HGNC:5173  Reviews: Saibil, Current Opinion in Immunology, 2007 (doi:10.1016/j.coi.2007.08.005): Anergy and Cell Cycle.  Smith-Garvin, Annual Review of Immunology, 2009 (doi:10.1146/annurev.immunol.021908.132706): TCR signaling and activation.  Stone, Genes and Cancer, 2011 (doi:10.1177/1947601911408082): RASGRP1 activation.  Kannan, The International Journal of Biochemistry and Cell Biology, 2012 (doi:10.1016/j.biocel.2012.08.023): TCR signaling review.  Bartelt, Wiley interdisciplinary reviews. Systems biology and medicine, 2013 (doi:10.1002/wsbm.1194): LAT integrate signals from TCR.  Jun,
- RASGRP: symbol RASGRP1; levels 0-1. HGNC:9878  Reviews: Ebinu. Science, 1998 (doi:10.1126/science.280.5366.1082): RASGRP1 activation.  Stone, Genes and Cancer, 2011 (doi:10.1177/1947601911408082): RASGRP1 activation.  Smith-Garvin, Annual Review of Immunology, 2009 (doi:10.1146/annurev.immunol.021908.132706): TCR signaling and activation.  Kannan, The International Journal of Biochemistry and Cell Biology, 2012 (10.1016/j.biocel.2012.08.023): TCR signaling review.  Bartelt, Wiley interdisciplinary reviews. Systems biology and medicine, 2013 (doi:10.1002/wsbm.1194): LAT integrate signals from TCR.  Jun, Frontiers in Immunology, 2
- RLK: symbol TXK; levels 0-1. HGNC:12434  Reviews: Schaefer, Current Opinion In Immunology, 2000 (doi:10.1016/S0952-7915(00)00088-1): Lck phosphorylates Itk and Rlk, and they phosphorylate and activates PLCg. Itk requires PIP3. ZAP70 indirectly mediates Itk phosphorylation. Rlk phosphorylates SLP76.  Kane, Current Opinion in Immunology (doi:10.1016/S0952-7915(00)00083-2): TCR signaling review.  August, The Journal of Biochemistry And Celullar Biology, 2002 (doi:10.1016/S1357-2725(02)00068-7): Lck phosphorylates and activates ZAP70, Itk and Rlk. Zap70 phosphorylates LAT and SLP76. Itk and Rlk phosphorylate PLCg.  Berg, Annu
- RSK1: symbol RPS6KA1; levels 0-1. HGNC:10430  Reviews: Mayr, Nature Reviews. Molecular Cell Biology, 2001 (doi:10.1038/35085068): Review on CREB.  Papers: Yu, The Journal of Immunology, 2001 (doi:10.4049/jimmunol.166.1.284): CREB activation by TCR/CD28 signals. - In EL4 T lymphoma cells.  Appleman, Journal of Immunology, 2002, (doi:10.4049/jimmunol.168.6.2729): CD28 and TCR signals mediate PI3K activation and Cell Cycle progression. Inferred. - In human peripheral T cells.
- 3BP2: symbol SH3BP2; levels 0-1. HGNC:10825  Papers: Deckert, Immunity, 1998 (doi:10.1016/S1074-7613(00)80657-3): 3BP2 functions. - In Jurkat-TAg cells, Wild-type Jurkat (clone E6.1), CEM, HUT-78, Raji, U937, Jurkat cells lacking Zap-70 (P116), murine CD4+ DBHy3 and CD8+ B3Z T cell hybridomas.  Charvet, The Journal of Biological Chemistry, 2002 (doi:10.1074/jbc.M111627200): Vav activates SFR through MEK kinase. - In Jurkat T cells (clone JE6.1) and simian virus 40 T antigen-transfected human leukemic Jurkat T cells (Jurkat-TAg).  Foucault, BLOOD,2005 (doi:10.1182/blood-2003-08-2965):3BP2 intracts with Vav and regulates NFAT a
- WASF2: symbol WAVE; levels 0-1. HGNC:12733  Reviews: Gu, Immunological Reviews, 2009 (doi:10.1111/j.1600-065X.2008.00751.x): Review on Abl.  Smith-Garvin, Annual Review of Immunology, 2009 (doi:10.1146/annurev.immunol.021908.132706): TCR signaling and activation.  Matalon, Immunological Reviews, 2013 (doi:10.1111/imr.12112): Actin remodeling  Papers: Charvet, The Journal of Biological Chemistry, 2002 (doi:10.1074/jbc.M111627200): VAV1 and VAV2 mediate SRF activation and c-FOS expresion through RAC1/CDC42 pathways. - In Jurkat T cells (clone JE6.1), and simian virus 40 T antigen-transfected human leukemic Jurkat T cells (Jurk
- WASp: symbol WAS; levels 0-1. HGNC:12731  Reviews: Tybulewicz, Current Opinion in Immunology, 2005 (doi:10.1016/j.coi.2005.04.003): Review on VAV proteins.   Gu, Immunological Reviews, 2009 (doi:10.1111/j.1600-065X.2008.00751.x): Review on Abl.  Smith-Garvin, Annual Review of Immunology, 2009 (doi:10.1146/annurev.immunol.021908.132706): TCR signaling and activation.  Bartelt, Wiley interdisciplinary reviews. Systems biology and medicine, 2013 (doi:10.1002/wsbm.1194): LAT integrate signals from TCR.  Matalon, Immunological Reviews, 2013 (doi:10.1111/imr.12112): Actin remodeling  Papers. Kim, Nature, 2000 (doi:10.1038/350045
- HS1: symbol HCLS1; levels 0-1. HGNC:4844  Reviews: Gu, Immunological Reviews, 2009 (doi:10.1111/j.1600-065X.2008.00751.x): Review on Abl.  Smith-Garvin, Annual Review of Immunology, 2009 (doi:10.1146/annurev.immunol.021908.132706): TCR signaling and activation.  Papers: Gomez, Immunity, 2006, (doi:10.1016/j.immuni.2006.03.022): HS1 regulates actin remodeling. - In Jurkat T cells, pri-mary human CD4+ T cells, and murine DO11.10 TCR Tg T cells.  Huang, BLOOD, 2008 (doi:10.1182/blood-2007-10-118232): Abl role in actin remodeling. -  In Jurkat T cells and mouse primary CD4 T cells.
- ARP2/3 or ACTR2/3: symbol ARP; levels 0-1. HGNC:169 HGNC:170  Reviews: Tybulewicz, Current Opinion in Immunology, 2005 (doi:10.1016/j.coi.2005.04.003): Review on VAV proteins.   Smith-Garvin, Annual Review of Immunology, 2009 (doi:10.1146/annurev.immunol.021908.132706): TCR signaling and activation.  Gu, Immunological Reviews, 2009 (doi:10.1111/j.1600-065X.2008.00751.x): Review on Abl.  Matalon, Immunological Reviews, 2013 (doi:10.1111/imr.12112): Actin remodeling  Papers: Kim, Nature, 2000 (doi:10.1038/35004513): Regulations of WASp activation. - Purified recombinant proteins.  Labno, Current Biology, 2003 (doi:10.1016/j.cub.2003.08.0
- FRAP: symbol mTOR; levels 0-1. HGNC=3942   Reviews: Kannan, The International Journal of Biochemistry and Cell Biology, 2012 (doi: 10.1016/j.biocel.2012.08.023): TCR signaling review.  Waickman, Immunological Reviews, 2012 (doi:10.1111/j.1600-065X.2012.01152.x): mTOR/Akt pathway.  Hemmings, Cold Spring Harbor Perspectives in Biology, 2012 (doi:10.1101/cshperspect.a011189): PI3K pathway.  Gamper, Frontiers in Immunology, 2012 (doi:10.3389/fimmu.2012.00312): PI3K, mTOR-dependent and -independent pathways.  Chen, Nature Reviews. Immunology, 2013 (doi:10.1038/nri3405): Co-signaling receptors.  Okkenhaug, Annual Reviews. Immunol
- MAP3K8: levels 0-1. HGNC:6860  Reviews: Vanhaesebroeck, the Biochemical Journal, 2000 (doi:10.1042/0264-6021:3460561): PI3K, PDK, and Akt activation.  Schulze-Luehrmann, Immunity, 2006 (doi:10.1016/j.immuni.2006.10.010): TCR signaling to NFkB.  Symons, TRENDs in Immunology, 2006 (10.1016/j.it.2005.11.007): MAPKs in Immunity.

This is TCR_TLR5_MergedModel_17July2018 (GINsim logical model, repository sybila/biodivine-boolean-models). (part 2 of 3)